# HEK293T
Organism: Homo sapiens
Source: UniProt tissue, tissue

Members (4):
EBLN1, IBTK, NLRX1, RAB6C